Rpn1 (MGI:MGI:98084)
GO-CAM causal activity model. Organism: Mus musculus.

Other statements:
- Rpn1 (located in endoplasmic reticulum membrane) [direct assay: PMID 9930704]
- Rpn1 (located in rough endoplasmic reticulum (part of endodermal cell; part of extraembryonic endoderm)) [direct assay: PMID 25009997]
- Rpn1 (part of oligosaccharyltransferase complex) [direct assay: PMID 27974209]